LINC00960 (Homo sapiens): relations recorded in Comparative Toxicogenomics Database
Pathway Commons computed the links between genes from records about chemicals. Many just mean that two genes share a chemical or a treatment in the cited papers.

LINC00960 has its expression controlled by NOG [PMID 27188386].
LINC00960 is affected by N-methyl-4-phenylpyridinium [PMID 24810058]; aflatoxin B1 [PMID 27153756]; bisphenol A [PMID 31715268]; dorsomorphin [PMID 27188386]; entinostat [PMID 27188386]; methotrexate [PMID 24449571]; p-chloromercuribenzoic acid [PMID 26272509, 27188386]; trichostatin A [PMID 27188386]; valproic acid [PMID 27188386]; vorinostat [PMID 27188386].